ModelSEED biochemistry: compounds

Abacavir (cpd04786): formula C14H18N6O, charge 0, mass 286.0; SMILES Nc1nc(NC2CC2)c2ncn([C@H]3C=C[C@@H](CO)C3)c2n1; InChIKey MCGSCOLBFJQGHM-SCZZXKLOSA-N; KEGG C07624
Chloroquine (cpd04787): formula C18H28ClN3, charge 2, mass 321.0; SMILES CC[NH+](CC)CCCC(C)Nc1cc[nH+]c2cc(Cl)ccc12; InChIKey WHTVZRBIWZFKQO-UHFFFAOYSA-P; synonyms N4-(7-chloroquinolin-4-yl)-N1,N1-diethylpentane-1,4-diamin; Aralen; Artrichin; Bemaphate; Capquin; Nivaquine B; Resoquine; Reumachlor; KEGG C07625; MetaCyc CPD-23333
Amodiaquine (cpd04788): formula C20H23ClN3O, charge 1, mass 356.0; SMILES CC[NH+](CC)Cc1cc(Nc2ccnc3cc(Cl)ccc23)ccc1O; InChIKey OVCDSSHSILBFBN-UHFFFAOYSA-O; synonyms Amodiachin; Amodiachinum; Amodiaquin; Camochin; Camoquin; Camoquinal; Camoquine; Flavoquine; KEGG C07626; MetaCyc CPD-10889
Primaquine (cpd04789): formula C15H22N3O, charge 1, mass 260.0; SMILES COc1cc(NC(C)CCC[NH3+])c2ncccc2c1; InChIKey INDBQLZJXZLFIT-UHFFFAOYSA-O; KEGG C07627
Dimethisterone (cpd04790): formula C23H32O2, charge 0, mass 340.0; SMILES CC#C[C@]1(O)CC[C@H]2[C@@H]3C[C@H](C)C4=CC(=O)CC[C@]4(C)[C@H]3CC[C@@]21C; InChIKey LVHOURKCKUYIGK-RGUJTQARSA-N; synonyms Dimethisterone anhydrous; KEGG C07628
Desogestrel (cpd04791): formula C22H30O, charge 0, mass 310.0; SMILES C#C[C@]1(O)CC[C@H]2[C@@H]3CCC4=CCCC[C@@H]4[C@H]3C(=C)C[C@@]21CC; InChIKey RPLCPCMSCLEKRS-BPIQYHPVSA-N; KEGG C07629
Sulfadoxine (cpd04792): formula C12H13N4O4S, charge -1, mass 309.0; SMILES COc1ncnc([N-]S(=O)(=O)c2ccc(N)cc2)c1OC; InChIKey PNINERDQRBFDQJ-UHFFFAOYSA-N; KEGG C07630
Proguanil (cpd04793): formula C11H18ClN5, charge 2, mass 253.0; SMILES CC(C)[NH+]=C(N)[NH+]=C(N)Nc1ccc(Cl)cc1; InChIKey SSOLNOMRVKKSON-UHFFFAOYSA-P; synonyms Chloroguanide; N-(4-Chlorophenyl)-N'-(isopropyl)-imidodicarbonimidic diamide; KEGG C07631
Androstanediol (cpd04794): formula C19H32O2, charge 0, mass 292.0; SMILES C[C@]12CC[C@@H](O)C[C@@H]1CC[C@@H]1[C@@H]2CC[C@]2(C)C(O)CC[C@@H]12; InChIKey CBMYJHIOYJEBSB-UNPXRYTGSA-N; synonyms Androstane-3,17-diol; KEGG C07632
Mefloquine (cpd04795): formula C17H17F6N2O, charge 1, mass 378.0; SMILES O[C@@H](c1cc(C(F)(F)F)nc2c(C(F)(F)F)cccc12)[C@H]1CCCC[NH2+]1; InChIKey XEEQGYMUWCZPDN-DOMZBBRYSA-O; KEGG C07633
Halofantrine (cpd04796): formula C26H31Cl2F3NO, charge 1, mass 500.0; SMILES CCCC[NH+](CCCC)CCC(O)c1cc2c(Cl)cc(Cl)cc2c2cc(C(F)(F)F)ccc12; InChIKey FOHHNHSLJDZUGQ-UHFFFAOYSA-O; KEGG C07634
Iodoquinol (cpd04798): formula C9H5I2NO, charge 0, mass 397.0; SMILES Oc1c(I)cc(I)c2cccnc12; InChIKey UXZFQZANDVDGMM-UHFFFAOYSA-N; KEGG C07636
Diloxanide furoate (cpd04799): formula C14H11Cl2NO4, charge 0, mass 327.0; SMILES CN(C(=O)C(Cl)Cl)c1ccc(OC(=O)c2ccco2)cc1; InChIKey BDYYDXJSHYEDGB-UHFFFAOYSA-N; KEGG C07637
Semustine (cpd04801): formula C10H18ClN3O2, charge 0, mass 247.0; SMILES CC1CCC(NC(=O)N(CCCl)N=O)CC1; InChIKey FVLVBPDQNARYJU-UHFFFAOYSA-N; synonyms 1-(2-Chloroethyl)-3-(4-methylcyclohexyl)-1-nitrosourea; Methyl-CCNU; KEGG C07640
Thiotepa (cpd04802): formula C6H12N3PS, charge 0, mass 189.0; SMILES S=P(N1CC1)(N1CC1)N1CC1; InChIKey FOCVUCIESVLUNU-UHFFFAOYSA-N; KEGG C07641
Triethylenemelamine (cpd04803): formula C9H12N6, charge 0, mass 204.0; SMILES C1CN1c1nc(N2CC2)nc(N2CC2)n1; InChIKey IUCJMVBFZDHPDX-UHFFFAOYSA-N; synonyms 2,4,6-Tris(1-aziridinyl)-s-triazine; Trisaziridinyltriazine; KEGG C07642
4-Ketocyclophosphamide (cpd04805): formula C7H13Cl2N2O3P, charge 0, mass 274.0; SMILES O=C1CCOP(=O)(N(CCCl)CCCl)N1; InChIKey VBMZHOCORXMDJU-UHFFFAOYSA-N; KEGG C07644; reaction: 4-Hydroxycyclophosphamide <=> 2 H+ + 4-Ketocyclophosphamide (rxn11805)
Phosphamide mustard (cpd04808): formula C4H10Cl2N2O2P, charge -1, mass 219.0; SMILES NP(=O)([O-])N(CCCl)CCCl; InChIKey RJXQSIKBGKVNRT-UHFFFAOYSA-M; synonyms Phosphoramide mustard; KEGG C07647; reaction: Aldophosphamide <=> H+ + Propenal + Phosphamide mustard (rxn11807)
Gemcitabine (cpd04811): formula C9H11F2N3O4, charge 0, mass 263.0; SMILES Nc1ccn([C@@H]2O[C@H](CO)[C@@H](O)C2(F)F)c(=O)n1; InChIKey SDUQYLNIPVEERB-QPPQHZFASA-N; KEGG C07650; MetaCyc CPD-24549
WR 1065 (cpd04812): formula C5H16N2S, charge 2, mass 136.0; SMILES [NH3+]CCC[NH2+]CCS; InChIKey YHPLKWQJMAYFCN-UHFFFAOYSA-P; synonyms 2-[(3-Aminopropyl)amino]ethanethiol; KEGG C07651
RU-486 (cpd04813): formula C29H35NO2, charge 0, mass 429.0; SMILES CC#C[C@]1(O)CC[C@H]2[C@@H]3CCC4=CC(=O)CCC4=C3[C@@H](c3ccc(N(C)C)cc3)C[C@@]21C; InChIKey VKHAHZOOUSRJNA-GCNJZUOMSA-N; synonyms Mifepristone; KEGG C07652
Flutamide (cpd04814): formula C11H11F3N2O3, charge 0, mass 276.0; SMILES CC(C)C(=O)Nc1ccc([N+](=O)[O-])c(C(F)(F)F)c1; InChIKey MKXKFYHWDHIYRV-UHFFFAOYSA-N; KEGG C07653
Metacycline (cpd04815): formula C22H22N2O8, charge 0, mass 441.0; SMILES C=C1c2cccc(O)c2C(=O)C2=C(O)[C@]3(O)C(=O)C(C(N)=O)=C([O-])[C@@H]([NH+](C)C)[C@@H]3[C@@H](O)[C@H]12; InChIKey MHIGBKBJSQVXNH-IWVLMIASSA-N; synonyms 6-demethyl-6-deoxy-5-hydroxy-6-methylenetetracycline; 6-methylene-5-hydroxytetracycline; 6-methylene-5-oxytetracycline; 6-methyleneoxytetracycline; Methacycline; methacycline; methacyclinum; rondomycin; KEGG C07654; MetaCyc CPD-19277
Streptobiosamine (cpd04816): formula C13H24NO9, charge 1, mass 338.0; SMILES C[NH2+][C@@H]1[C@H](O[C@@H](C=O)C(O)(C=O)[C@H](C)O)O[C@@H](CO)[C@H](O)[C@H]1O; InChIKey UNTJYOFZBHSHIU-HXYRURAXSA-O; KEGG C07655
Netilmicin (cpd04818): formula C21H46N5O7, charge 5, mass 480.0; SMILES CC[NH2+][C@@H]1C[C@H]([NH3+])[C@@H](O[C@H]2OC(C[NH3+])=CC[C@H]2[NH3+])[C@H](O)[C@H]1O[C@H]1OC[C@](C)(O)[C@H]([NH2+]C)[C@H]1O; InChIKey CIDUJQMULVCIBT-MQDUPKMGSA-S; KEGG C07657
Sulfathalidine (cpd04820): formula C17H11N3O5S2, charge -2, mass 401.0; SMILES O=C([O-])c1ccccc1C(=O)Nc1ccc(S(=O)(=O)[N-]c2nccs2)cc1; InChIKey HGFBJLWPYUPIED-UHFFFAOYSA-L; synonyms 2-[[[4-[(2-Thiazolylamino)sulfonyl]phenyl]amino]carbonyl]benzoic acid; Phthalylsulfathiazole; KEGG C07659
Levofloxacin (cpd04821): formula C18H20FN3O4, charge 0, mass 360.0; SMILES C[C@H]1COc2c(N3CC[NH+](C)CC3)c(F)cc3c(=O)c(C(=O)[O-])cn1c23; InChIKey GSDSWSVVBLHKDQ-JTQLQIEISA-N; synonyms Ofloxacin S-(-)-form; KEGG C07660
AM 1155 (cpd04822): formula C19H22FN3O4, charge 0, mass 374.0; SMILES COc1c(N2CC[NH2+]C(C)C2)c(F)cc2c(=O)c(C(=O)[O-])cn(C3CC3)c12; InChIKey XUBOMFCQGDBHNK-UHFFFAOYSA-N; synonyms Gatifloxacin; KEGG C07661
Sparfloxacin (cpd04823): formula C19H22F2N4O3, charge 0, mass 391.0; SMILES C[C@@H]1CN(c2c(F)c(N)c3c(=O)c(C(=O)[O-])cn(C4CC4)c3c2F)C[C@H](C)[NH2+]1; InChIKey DZZWHBIBMUVIIW-DTORHVGOSA-N; synonyms cis-5-Amino-1-cyclopropyl-7-(3,5-dimethyl-1-piperazinyl)-6,8- difluoro-1,4-dihydro-4-oxo-3-quinolinecarboxylic acid; cis-5-Amino-1-cyclopropyl-7-(3,5-dimethyl-1-piperazinyl)-6,8-difluoro-1,4-dihydro-4-oxo-3-quinolinecarboxylic acid; KEGG C07662
Moxifloxacin (cpd04824): formula C21H24FN3O4, charge 0, mass 400.0; SMILES COc1c(N2CC3CCC[NH2+]C3C2)c(F)cc2c(=O)c(C(=O)[O-])cn(C3CC3)c12; InChIKey FABPRXSRWADJSP-UHFFFAOYSA-N; KEGG C07663
Trovafloxacin (cpd04825): formula C20H15F3N4O3, charge 0, mass 416.0; SMILES [NH3+][C@@H]1[C@H]2CN(c3nc4c(cc3F)c(=O)c(C(=O)[O-])cn4-c3ccc(F)cc3F)C[C@@H]12; InChIKey WVPSKSLAZQPAKQ-CDMJZVDBSA-N; KEGG C07664
Dapsone (cpd04827): formula C12H12N2O2S, charge 0, mass 248.0; SMILES Nc1ccc(S(=O)(=O)c2ccc(N)cc2)cc1; InChIKey MQJKPEGWNLWLTK-UHFFFAOYSA-N; synonyms 1,1'-sulfonylbis(4-aminobenzene); 4,4'-Sulfonylbisbenzenamine; 4,4'-dapsone; 4,4'-diaminodiphenyl sulfone; 4,4'-sulfonylbisaniline; 4-(4-amino-benzenesulfonyl)-phenylamine; Diaphenylsulfone; KEGG C07666; MetaCyc CPD-20638
Apraclonidine (cpd04829): formula C9H11Cl2N4, charge 1, mass 245.0; SMILES Nc1cc(Cl)c(NC2=[NH+]CCN2)c(Cl)c1; InChIKey IEJXVRYNEISIKR-UHFFFAOYSA-O; KEGG C07668
Glimepiride (cpd04830): formula C24H33N4O5S, charge -1, mass 489.0; SMILES CCC1=C(C)CN(C(=O)NCCc2ccc(S(=O)(=O)[N-]C(=O)NC3CCC(C)CC3)cc2)C1=O; InChIKey OYBFYGOUEFZYBD-UHFFFAOYSA-M; KEGG C07669
Repaglinide (cpd04831): formula C27H35N2O4, charge -1, mass 451.0; SMILES CCOc1cc(CC(=O)N[C@@H](CC(C)C)c2ccccc2N2CCCCC2)ccc1C(=O)[O-]; InChIKey FAEKWTJYAYMJKF-QHCPKHFHSA-M; KEGG C07670
Histrelin (cpd04832): formula C66H88N18O12, charge 2, mass 1323.0; SMILES CCNC(=O)[C@@H]1CCCN1C(=O)[C@H](CCCNC(N)=[NH2+])NC(=O)[C@H](CC(C)C)NC(=O)[C@@H](Cc1cn(Cc2ccccc2)c[nH+]1)NC(=O)[C@H](Cc1ccc(O)cc1)NC(=O)[C@H](CO)NC(=O)C(Cc1c[nH]c2ccccc12)NC(=O)[C@H](Cc1cnc[nH]1)NC(=O)[C@@H]1CCC(=O)N1; InChIKey HHXHVIJIIXKSOE-RHVPLEPXSA-P; KEGG C07671
Biguanide (cpd04833): formula C2H9N5, charge 2, mass 103.0; SMILES NC(=[NH2+])[NH+]=C(N)N; InChIKey XNCOSPRUTUOJCJ-UHFFFAOYSA-P; synonyms Guanylguanidine; KEGG C07672
DBI (cpd04834): formula C10H17N5, charge 2, mass 207.0; SMILES NC(=[NH2+])[NH+]=C(N)NCCc1ccccc1; InChIKey ICFJFFQQTFMIBG-UHFFFAOYSA-P; synonyms Phenformin; KEGG C07673
Buformin (cpd04835): formula C6H17N5, charge 2, mass 159.0; SMILES CCCC[NH+]=C(N)[NH+]=C(N)N; InChIKey XSEUMFJMFFMCIU-UHFFFAOYSA-P; synonyms 1-Butylbiguanide; KEGG C07674
Pioglitazone (cpd04836): formula C19H20N2O3S, charge 0, mass 356.0; SMILES CCc1ccc(CCOc2ccc(Cc3sc(=O)[nH]c3O)cc2)nc1; InChIKey IYYGBZJXHJSLEV-UHFFFAOYSA-N; KEGG C07675
Acebutolol hydrochloride (cpd04837): formula C18H29ClN2O4, charge 0, mass 336.0; SMILES CCCC(=O)Nc1ccc(OCC(O)C[NH2+]C(C)C)c(C(C)=O)c1.[Cl-]; InChIKey KTUFKADDDORSSI-UHFFFAOYSA-N; KEGG C07677
Fenoldopam (cpd04838): formula C16H17ClNO3, charge 1, mass 305.0; SMILES Oc1ccc(C2C[NH2+]CCc3c2cc(O)c(O)c3Cl)cc1; InChIKey TVURRHSHRRELCG-UHFFFAOYSA-O; KEGG C07693
Sodium nitroprusside dihydrate (cpd04839): formula C5H4FeN6Na2O3, charge 0, mass 216.0; SMILES N#[C][Fe-2]([C]#N)([C]#N)([C]#N)([C]#N)[N]=O.O.O.[Na+].[Na+]; InChIKey VRKYSDWIQURRCD-UHFFFAOYSA-N; KEGG C07695
Nisoldipine (cpd04840): formula C20H24N2O6, charge 0, mass 388.0; SMILES COC(=O)C1=C(C)N=C(C)C(C(=O)OCC(C)C)C1c1ccccc1[N+](=O)[O-]; InChIKey PKICUDXEAPMDNG-UHFFFAOYSA-N; KEGG C07699
Moexipril (cpd04841): formula C27H33N2O7, charge -1, mass 497.0; SMILES CCOC(=O)[C@H](CCc1ccccc1)N[C@@H](C)C(=O)N1Cc2cc(OC)c(OC)cc2C[C@H]1C(=O)[O-]; InChIKey UWWDHYUMIORJTA-HSQYWUDLSA-M; KEGG C07704
Perindopril (cpd04842): formula C19H31N2O5, charge -1, mass 367.0; SMILES CCC[C@H](N[C@@H](C)C(=O)N1[C@H](C(=O)[O-])C[C@@H]2CCCC[C@@H]21)C(=O)OCC; InChIKey IPVQLZZIHOAWMC-QXKUPLGCSA-M; KEGG C07706
Perindopril erbumine (cpd04843): formula C23H43N3O5, charge 0, mass 440.0; SMILES CC(C)(C)[NH3+].CCC[C@H](N[C@@H](C)C(=O)N1[C@H](C(=O)[O-])C[C@@H]2CCCC[C@@H]21)C(=O)OCC; InChIKey IYNMDWMQHSMDDE-MHXJNQAMSA-N; KEGG C07707
Miglitol (cpd04844): formula C8H18NO5, charge 1, mass 207.0; SMILES OCC[NH+]1C[C@H](O)[C@@H](O)[C@H](O)[C@H]1CO; InChIKey IBAQFPQHRJAVAV-ULAWRXDQSA-O; KEGG C07708
Candesartan cilexetil (cpd04845): formula C33H33N6O6, charge -1, mass 610.0; SMILES CCOc1nc2cccc(C(=O)OC(C)OC(=O)OC3CCCCC3)c2n1Cc1ccc(-c2ccccc2-c2nn[n-]n2)cc1; InChIKey LVUPDYIQDZQHFN-UHFFFAOYSA-N; KEGG C07709
Telmisartan (cpd04846): formula C33H29N4O2, charge -1, mass 513.0; SMILES CCCc1nc2c(C)cc(-c3nc4ccccc4n3C)cc2n1Cc1ccc(-c2ccccc2C(=O)[O-])cc1; InChIKey RMMXLENWKUUMAY-UHFFFAOYSA-M; KEGG C07710
Nitrendipine (cpd04849): formula C18H20N2O6, charge 0, mass 360.0; SMILES CCOC(=O)C1=C(C)N=C(C)C(C(=O)OC)C1c1cccc([N+](=O)[O-])c1; InChIKey VVTJQHCRBOHFTD-UHFFFAOYSA-N; KEGG C07713
Isosorbide mononitrate (cpd04850): formula C6H9NO6, charge 0, mass 191.0; SMILES O=[N+]([O-])O[C@@H]1CO[C@H]2[C@@H]1OC[C@@H]2O; InChIKey YWXYYJSYQOXTPL-SLPGGIOYSA-N; KEGG C07714
4-Hydroxy-9-fluorenone (cpd04858): formula C13H8O2, charge 0, mass 196.0; SMILES O=C1c2ccccc2-c2c(O)cccc21; InChIKey OZLKIIAMQWXVKQ-UHFFFAOYSA-N; KEGG C07723; MetaCyc 4H9FLUORENONE; reaction: 3,4-Dihydroxy-3,4-dihydro-9-fluorenone => H2O + 4-Hydroxy-9-fluorenone (rxn03832)
Dibenzofuran (cpd04864): formula C12H8O, charge 0, mass 168.0; SMILES c1ccc2c(c1)oc1ccccc12; InChIKey TXCDCPKCNAJMEE-UHFFFAOYSA-N; synonyms DBF; Diphenylene oxide; dibenzo[b,d]furan; diphenylene oxide; KEGG C07729; MetaCyc CPD-926; ChEBI 28145; reaction: NADH + O2 + H+ + Dibenzofuran => NAD + 2,2',3-Trihydroxybiphenyl (rxn03734)